Thiamine diphosphate biosynthesis in Thermoplasma acidophilum (strain ATCC 25905 / DSM 1728 / JCM 9062 / NBRC 15155 / AMRC-C165)

Class: Cofactor biosynthesis

Member: tRNA sulfurtransferase, gene thiI (Ta0506), UniProt Q9HKT9, EC 2.8.1.4
  [ThiI sulfur-carrier protein]-S-sulfanyl-L-cysteine + a uridine in tRNA + 2 reduced [2Fe-2S]-[ferredoxin] + ATP + H(+) = [ThiI sulfur-carrier protein]-L-cysteine + a 4-thiouridine in tRNA + 2 oxidized [2Fe-2S]-[ferredoxin] + AMP + diphosphate [RHEA:24176]
  [ThiS sulfur-carrier protein]-C-terminal Gly-Gly-AMP + S-sulfanyl-L-cysteinyl-[cysteine desulfurase] + AH2 = [ThiS sulfur-carrier protein]-C-terminal-Gly-aminoethanethioate + L-cysteinyl-[cysteine desulfurase] + A + AMP + 2 H(+) [RHEA:43340]
  Location: Cytoplasm
  Function: Catalyzes the ATP-dependent transfer of a sulfur to tRNA to produce 4-thiouridine in position 8 of tRNAs, which functions as a near-UV photosensor. Also catalyzes the transfer of sulfur to the sulfur carrier protein ThiS, forming ThiS-thiocarboxylate. This is a step in the synthesis of thiazole, in the thiamine biosynthesis pathway. The sulfur is donated as persulfide by IscS.
  Evidence for the pathway: by sequence model

Sub-pathway: thiamine phosphate from 4-amino-2-methyl-5-diphosphomethylpyrimidine and 4-methyl-5-(2-phosphoethyl)-thiazole
Step 1 of 1: Thiamine-phosphate synthase, gene thiE (Ta1277), UniProt Q9HIQ4, EC 2.5.1.3
  2-[(2R,5Z)-2-carboxy-4-methylthiazol-5(2H)-ylidene]ethyl phosphate + 4-amino-2-methyl-5-(diphosphooxymethyl)pyrimidine + 2 H(+) = thiamine phosphate + CO2 + diphosphate [RHEA:47844]
  2-(2-carboxy-4-methylthiazol-5-yl)ethyl phosphate + 4-amino-2-methyl-5-(diphosphooxymethyl)pyrimidine + 2 H(+) = thiamine phosphate + CO2 + diphosphate [RHEA:47848]
  4-methyl-5-(2-phosphooxyethyl)-thiazole + 4-amino-2-methyl-5-(diphosphooxymethyl)pyrimidine + H(+) = thiamine phosphate + diphosphate [RHEA:22328]
  Cofactors: Mg(2+)
  Evidence for the pathway: by sequence model
